# 1,3-alpha-isomaltohydrolase (configuration-retaining)
KEGG reaction R11790

[Equation]
alpha-Isomaltosyl-1,3-isomaltose + H2O <=> 2 Isomaltose

[Compounds]
  H2O (C00001, H2O)
  Isomaltose (C00252, C12H22O11)
  alpha-Isomaltosyl-1,3-isomaltose (C21659)

[Substrate-product pairs]
  Isomaltose / alpha-Isomaltosyl-1,3-isomaltose (RC00049)

[Enzymes]
  1,3-alpha-isomaltosidase (EC 3.2.1.204)

[Orthologs]
  1,3-alpha-isomaltosidase (K22307)

[Comment]
  the second step of two-step reaction (see R11788, R11789+R11790)

[Cross-references]
  RHEA: 52751
